# Sunitinib
KEGG drug group DG00712

## Class
- Antineoplastic
- DG01918  Tyrosine kinase inhibitor
- DG01917  Receptor tyrosine kinase inhibitor
- Metabolizing enzyme substrate
- DG01633  CYP3A/CYP3A4 substrate
- DG02913  CYP3A4 substrate

## Members
- D08552  Sunitinib (INN)
- D06402  Sunitinib malate (JAN/USAN)  <JP/US>

## Comment
- ATC code: L01EX01
